Target: hsa-miR-217-3p
Organism: Homo sapiens
Identifier: MIMAT0037308

Regulation collected from pathway and interaction resources:
DNMT3B (DNA (cytosine-5)-methyltransferase 3B) represses transcription of hsa-miR-217-3p [TransmiR; PMID 25703328]
EZH2 (Histone-lysine N-methyltransferase EZH2) regulates transcription of hsa-miR-217-3p [TransmiR; PMID 25703328]
NF1 (Neurofibromin) induces transcription of hsa-miR-217-3p [TransmiR; PMID 25703328]
SUZ12 (Polycomb protein SUZ12) regulates transcription of hsa-miR-217-3p [TransmiR; PMID 25703328]
TGFB1 (Transforming growth factor beta-1 proprotein) induces transcription of hsa-miR-217-3p [TransmiR; PMID 19543271]